N-[(3R)-6-(5,6-dihydropyridin-2-yl)-7-hydroxy-8-[(2E)-1-hydroxybut-2-en-1-yl]-2-oxo-1,5-oxathiocan-3-yl]acetamide (cpd31980) in ModelSEED biochemistry

formula C17H24N2O5S, charge 0, mass 368.447; SMILES C/C=C/C(O)C1OC(=O)[C@@H](NC(C)=O)CSC(C2=NCCC=C2)C1O; InChIKey GEYMJOTVBFUPPZ-IFDKKLSGSA-N

MetaCyc CPD-19923

Formed in:
- H+ + (2R)-3-{[1-(5,6-dihydropyridin-2-yl)-2-hydroxy-2-{3-[(1E)-prop-1-en-1-yl]oxiran-2-yl}ethyl]sulfanyl}-2-acetamidopropanoate <=> N-[(3R)-6-(5,6-dihydropyridin-2-yl)-7-hydroxy-8-[(2E)-1-hydroxybut-2-en-1-yl]-2-oxo-1,5-oxathiocan-3-yl]acetamide (rxn46466)
Consumed in:
- Acceptor + N-[(3R)-6-(5,6-dihydropyridin-2-yl)-7-hydroxy-8-[(2E)-1-hydroxybut-2-en-1-yl]-2-oxo-1,5-oxathiocan-3-yl]acetamide <=> H2O + Donor-H2 + N-[(3R)-8-[(2E)-but-2-enoyl]-6-(5,6-dihydropyridin-2-yl)-2-oxo-4,8-dihydro-3H-1,5-oxathiocin-3-yl]acetamide (rxn47965)